3-hydroxy-5-methylhex-4-enoyl-CoA hydro-lyase
KEGG reaction R08093

Equation:
(2E)-5-Methylhexa-2,4-dienoyl-CoA + H2O <=> 3-Hydroxy-5-methylhex-4-enoyl-CoA

Compounds:
- H2O (C00001, H2O)
- (2E)-5-Methylhexa-2,4-dienoyl-CoA (C16468, C28H44N7O17P3S)
- 3-Hydroxy-5-methylhex-4-enoyl-CoA (C16469, C28H46N7O18P3S)

Substrate-product pairs:
- (2E)-5-Methylhexa-2,4-dienoyl-CoA / 3-Hydroxy-5-methylhex-4-enoyl-CoA (RC02115)

Pathways:
- Pinene, camphor and geraniol degradation (map00907)
- Microbial metabolism in diverse environments (map01120)

Enzymes:
- enoyl-CoA hydratase (EC 4.2.1.17)

Orthologs:
- enoyl-CoA hydratase (paaF, echA, K01692): Arabidopsis ECHIA; E. coli paaF
- 3-hydroxyacyl-CoA dehydrogenase / enoyl-CoA hydratase / 3-hydroxybutyryl-CoA epimerase (fadJ, K01782): E. coli fadJ
- 3-hydroxyacyl-CoA dehydrogenase / enoyl-CoA hydratase / 3-hydroxybutyryl-CoA epimerase / enoyl-CoA isomerase (fadB, K01825): E. coli fadB
